iEcHS_1320: Nucleotide Salvage Pathway
Organism: Escherichia coli HS
140 reactions and 77 genes.

1. 2',3'-cyclic-nucleotide phosphodiesterase (UMP) (periplasm) (23PDE2pp), EC 3.1.4.16
   2',3'-Cyclic UMP + H2O => 3 UMP + H+  (periplasm)
   Genes: cpdB [EcHS_A4467]

2. 3'-nucleotidase (UMP) (periplasm) (3NTD2pp), EC 3.1.3.6
   3 UMP + H2O => Phosphate + Uridine  (periplasm)
   Genes: cpdB [EcHS_A4467]

3. 2',3'-cyclic-nucleotide phosphodiesterase (CMP) (periplasm) (23PDE4pp), EC 3.1.4.16
   2',3'-Cyclic CMP + H2O => 3 CMP + H+  (periplasm)
   Genes: cpdB [EcHS_A4467]

4. 3'-nucleotidase (CMP) (periplasm) (3NTD4pp), EC 3.1.3.6
   3 CMP + H2O => Cytidine + Phosphate  (periplasm)
   Genes: cpdB [EcHS_A4467]

5. 2',3'-cyclic-nucleotide phosphodiesterase (AMP) (periplasm) (23PDE7pp), EC 3.1.4.16
   2',3'-Cyclic AMP + H2O => 3 AMP + H+  (periplasm)
   Genes: cpdB [EcHS_A4467]

6. 3'-nucleotidase (AMP) (periplasm) (3NTD7pp), EC 3.1.3.6
   3 AMP + H2O => Adenosine + Phosphate  (periplasm)
   Genes: cpdB [EcHS_A4467]

7. 2',3'-cyclic-nucleotide phosphodiesterase (GMP) (periplasm) (23PDE9pp), EC 3.1.4.16
   2',3'-Cyclic GMP + H2O => Guanosine 3 phosphate + H+  (periplasm)
   Genes: cpdB [EcHS_A4467]

8. 3'-nucleotidase (GMP) (periplasm) (3NTD9pp), EC 3.1.3.6
   Guanosine 3 phosphate + H2O => Guanosine + Phosphate  (periplasm)
   Genes: cpdB [EcHS_A4467]

9. Adenylate kinase (ADK1), EC 2.7.4.3
   AMP + ATP <=> 2 ADP  (cytosol)
   Genes: adk [EcHS_A0551]

10. Adentylate kinase (GTP) (ADK3), EC 2.7.4.10, 2.7.4.4
   AMP + GTP <=> ADP + GDP  (cytosol)
   Genes: adk [EcHS_A0551]

11. Adenylate cyclase (ADNCYC), EC 4.6.1.1
   ATP => CAMP + Diphosphate  (cytosol)
   Genes: cyaA [EcHS_A4026]

12. 3',5'-cyclic-nucleotide phosphodiesterase (PDE1), EC 3.1.4.53, 3.1.4.17
   CAMP + H2O => AMP + H+  (cytosol)
   Genes: dos [EcHS_A1574]

13. ADPribose diphosphatase (ADPRDP), EC 3.6.1.13
   ADPribose + H2O => AMP + 2 H+ + Alpha-D-Ribose 5-phosphate  (cytosol)
   Genes: nudE [EcHS_A3592] or EcHS_A3212

14. AMP nucleosidase (AMPN), EC 3.2.2.4
   AMP + H2O => Adenine + Alpha-D-Ribose 5-phosphate  (cytosol)
   Genes: amn [EcHS_A2105]

15. Adenine deaminase (ADD), EC 3.5.4.2
   Adenine + H2O + H+ => Hypoxanthine + Ammonium  (cytosol)
   Genes: ade [EcHS_A3878]

16. Hypoxanthine dehydrogenase (HXAND), EC 1.17.1.4
   H2O + Hypoxanthine + NAD+ => H+ + NADH + Xanthine  (cytosol)
   Genes: xdhA [EcHS_A3026] and xdhB [EcHS_A3027] and xdhC [EcHS_A3028]

17. Xanthine dehydrogenase (XAND), EC 1.17.1.4
   H2O + NAD+ + Xanthine => H+ + NADH + Urate  (cytosol)
   Genes: xdhA [EcHS_A3026] and xdhB [EcHS_A3027] and xdhC [EcHS_A3028]

18. Xanthine phosphoribosyltransferase (XPPT), EC 2.4.2.8, 2.4.2.22
   5-Phospho-alpha-D-ribose 1-diphosphate + Xanthine => Diphosphate + Xanthosine 5'-phosphate  (cytosol)
   Genes: gpt [EcHS_A0265]

19. 5'-nucleotidase (XMP) (NTD10), EC 3.1.3.5
   H2O + Xanthosine 5'-phosphate => Phosphate + Xanthosine  (cytosol)
   Genes: surE [EcHS_A2882]

20. Xanthosine hydrolase (XTSNH), EC 3.2.2.1
   H2O + Xanthosine => D-Ribose + Xanthine  (cytosol)
   Genes: rihC [EcHS_A0032]

21. Purine-nucleoside phosphorylase (Xanthosine) (PUNP7), EC 2.4.2.1, 2.4.2.-
   Phosphate + Xanthosine <=> Alpha-D-Ribose 1-phosphate + Xanthine  (cytosol)
   Genes: xapA

22. Purine-nucleoside phosphorylase (Adenosine) (PUNP1), EC 2.4.2.1
   Adenosine + Phosphate <=> Adenine + Alpha-D-Ribose 1-phosphate  (cytosol)
   Genes: deoD [EcHS_A4619]

23. Adenine phosphoribosyltransferase (ADPT), EC 2.4.2.8, 2.4.2.7
   Adenine + 5-Phospho-alpha-D-ribose 1-diphosphate => AMP + Diphosphate  (cytosol)
   Genes: apt [EcHS_A0546]

24. Purine-nucleoside phosphorylase (Deoxyadenosine) (PUNP2), EC 2.4.2.1
   Deoxyadenosine + Phosphate <=> 2-Deoxy-D-ribose 1-phosphate + Adenine  (cytosol)
   Genes: deoD [EcHS_A4619]

25. Deoxyuridine phosphorylase (DURIPP), EC 2.4.2.3, 2.4.2.1, 2.4.2.4, 2.4.2.2
   Deoxyuridine + Phosphate <=> 2-Deoxy-D-ribose 1-phosphate + Uracil  (cytosol)
   Genes: deoA [EcHS_A4617] or deoD [EcHS_A4619]

26. Purine-nucleoside phosphorylase (Deoxyguanosine) (PUNP4), EC 2.4.2.1, 2.4.2.4
   Deoxyguanosine + Phosphate <=> 2-Deoxy-D-ribose 1-phosphate + Guanine  (cytosol)
   Genes: deoD [EcHS_A4619]

27. Purine-nucleoside phosphorylase (Deoxyinosine) (PUNP6), EC 2.4.2.1, 2.4.2.4
   Deoxyinosine + Phosphate <=> 2-Deoxy-D-ribose 1-phosphate + Hypoxanthine  (cytosol)
   Genes: deoD [EcHS_A4619]

28. Thymidine phosphorylase (TMDPP), EC 2.4.2.4, 2.4.2.2
   Phosphate + Thymidine <=> 2-Deoxy-D-ribose 1-phosphate + Thymine  (cytosol)
   Genes: deoA [EcHS_A4617]

29. Hypoxanthine phosphoribosyltransferase (Hypoxanthine) (HXPRT), EC 2.4.2.8
   Hypoxanthine + 5-Phospho-alpha-D-ribose 1-diphosphate => IMP + Diphosphate  (cytosol)
   Genes: gpt [EcHS_A0265] or hpt [EcHS_A0129]

30. 5'-nucleotidase (IMP) (NTD11), EC 3.1.3.5, 3.1.3.99
   H2O + IMP => Inosine + Phosphate  (cytosol)
   Genes: surE [EcHS_A2882]

31. Inosine hydrolase (INSH), EC 3.2.2.8, 3.2.2.2, 3.2.2.1
   H2O + Inosine => Hypoxanthine + D-Ribose  (cytosol)
   Genes: rihC [EcHS_A0032]

32. Purine-nucleoside phosphorylase (Inosine) (PUNP5), EC 2.4.2.15, 2.4.2.1
   Inosine + Phosphate <=> Hypoxanthine + Alpha-D-Ribose 1-phosphate  (cytosol)
   Genes: deoD [EcHS_A4619]

33. Purine-nucleoside phosphorylase (Guanosine) (PUNP3), EC 2.4.2.15, 2.4.2.1
   Guanosine + Phosphate <=> Guanine + Alpha-D-Ribose 1-phosphate  (cytosol)
   Genes: deoD [EcHS_A4619]

34. Guanine deaminase (GUAD), EC 3.5.4.3
   Guanine + H2O + H+ => Ammonium + Xanthine  (cytosol)
   Genes: guaD [EcHS_A3043]

35. Guanine phosphoribosyltransferase (GUAPRT), EC 2.4.2.8, 2.4.2.7, 2.4.2.22
   Guanine + 5-Phospho-alpha-D-ribose 1-diphosphate => GMP + Diphosphate  (cytosol)
   Genes: gpt [EcHS_A0265] or hpt [EcHS_A0129]

36. Guanylate kinase (GMP:ATP) (GK1), EC 2.7.4.8
   ATP + GMP <=> ADP + GDP  (cytosol)
   Genes: gmk [EcHS_A3859]

37. 5'-nucleotidase (GMP) (NTD9), EC 3.1.3.5
   GMP + H2O => Guanosine + Phosphate  (cytosol)
   Genes: surE [EcHS_A2882]

38. Guanosine kinase (GSNK), EC 2.7.1.73
   ATP + Guanosine => ADP + GMP + H+  (cytosol)
   Genes: gsk [EcHS_A0554]

39. Pyrimidine-nucleoside phosphorylase (uracil) (PYNP2r), EC 2.4.2.3, 2.4.2.2
   Phosphate + Uridine <=> Alpha-D-Ribose 1-phosphate + Uracil  (cytosol)
   Genes: udp [EcHS_A4055]

40. Dihydrouracil dehydrogenase (NAD) (DURADx), EC 1.3.1.1
   5,6-dihydrouracil + NAD+ <=> H+ + NADH + Uracil  (cytosol)
   Genes: EcHS_A2281 and EcHS_A2280

41. Pyrimidine oxygenase (PYROX)
   H+ + NADH + O2 + Uracil => NAD+ + Ureidoacrylate peracid  (cytosol)
   Genes: EcHS_A1127 and EcHS_A1122

42. Peroxyureidoacrylate hydrolase (URACPAH), EC 3.5.1.110
   H2O + Ureidoacrylate peracid => Carbamate + H+ + Peroxyaminoacrylate  (cytosol)
   Genes: EcHS_A1126

43. Carbamate deaminase (CBMD), EC 4.2.1.104, 3.5.1.110
   Carbamate + 2 H+ => CO2 + Ammonium  (cytosol)
   Genes: none (spontaneous)

44. Peroxyaminoacrylate reductase (POAACR)
   NADH + Peroxyaminoacrylate => 3-Aminoacrylate + H2O + NAD+  (cytosol)
   Genes: EcHS_A1125

45. 3-aminoacrylate hydrolase (3AMACHYD), EC 3.5.1.-
   3-Aminoacrylate + H2O + H+ => Malonate semialdehyde + Ammonium  (cytosol)
   Genes: EcHS_A1124

46. Malonic semialdehyde reductase (MSAR), EC 1.1.1.298, 1.1.1.-
   H+ + Malonate semialdehyde + NADPH => 3-Hydroxypropanoate + NADP+  (cytosol)
   Genes: EcHS_A1123 or EcHS_A1629

47. Uracil phosphoribosyltransferase (UPPRT), EC 2.4.2.9
   5-Phospho-alpha-D-ribose 1-diphosphate + Uracil => Diphosphate + UMP  (cytosol)
   Genes: upp [EcHS_A2633]

48. 5'-nucleotidase (UMP) (NTD2), EC 3.1.3.5
   H2O + UMP => Phosphate + Uridine  (cytosol)
   Genes: surE [EcHS_A2882] or yjjG [EcHS_A4608]

49. Uridine kinase (GTP:Uridine) (URIK2), EC 2.7.1.48
   GTP + Uridine => GDP + H+ + UMP  (cytosol)
   Genes: udk [EcHS_A2206]

50. UMP kinase (UMPK), EC 2.7.4.4, 2.7.4.22, 2.7.4.14
   ATP + UMP <=> ADP + UDP  (cytosol)
   Genes: cmk [EcHS_A1016] or pyrH [EcHS_A0173]

51. Insosine kinase (INSK), EC 2.7.1.73
   ATP + Inosine => ADP + H+ + IMP  (cytosol)
   Genes: gsk [EcHS_A0554]

52. Ap4A synthetase (AP4AS), EC 2.7.7
   2 ATP + H+ => P1,P4-Bis(5'-adenosyl) tetraphosphate + Diphosphate  (cytosol)
   Genes: lysS2 [EcHS_A3049]

53. Ap4A hydrolase (AP4AH), EC 3.6.1.41
   P1,P4-Bis(5'-adenosyl) tetraphosphate + H2O => 2 ADP + 2 H+  (cytosol)
   Genes: apaH [EcHS_A0055]

54. Ap5A hydrolase (AP5AH), EC 3.6.1.61
   P1,P5-Bis(5'-adenosyl) pentaphosphate + H2O => ADP + ATP + 2 H+  (cytosol)
   Genes: apaH [EcHS_A0055]

55. ATP amine hydrolysis (spontaneous) (ATPHs), EC 3.5.4.17, 3.5.4.18
   ATP + H2O + H+ => ITP + Ammonium  (cytosol)
   Genes: none (spontaneous)

56. Adentylate kinase (ITP) (ADK4)
   AMP + ITP <=> ADP + IDP  (cytosol)
   Genes: adk [EcHS_A0551]

57. Nucleoside-triphosphatase (ITP) (NTP10), EC 3.6.1.5
   H2O + ITP => H+ + IDP + Phosphate  (cytosol)
   Genes: rsgA [EcHS_A4404] or EcHS_A4630

58. Nucleoside triphosphate pyrophosphorylase (itp) (NTPP9), EC 3.6.1.8, 3.6.1.-, 3.6.1.9
   H2O + ITP => H+ + IMP + Diphosphate  (cytosol)
   Genes: rdgB [EcHS_A3114]

59. Cytidylate kinase (CMP) (CYTK1), EC 2.7.4.25, 2.7.4.14
   ATP + CMP <=> ADP + CDP  (cytosol)
   Genes: cmk [EcHS_A1016]

60. Nucleoside-diphosphate kinase (ATP:CDP) (NDPK3), EC 2.7.4.6
   ATP + CDP <=> ADP + CTP  (cytosol)
   Genes: ndk [EcHS_A2669] or adk [EcHS_A0551]

61. Nucleoside-triphosphatase (CTP) (NTP5), EC 3.6.1.5, 3.6.1.15
   CTP + H2O => CDP + H+ + Phosphate  (cytosol)
   Genes: rsgA [EcHS_A4404]

62. Ribonucleoside-diphosphate reductase (CDP) (RNDR3), EC 1.17.4.1
   CDP + Reduced thioredoxin => DCDP + H2O + Oxidized thioredoxin  (cytosol)
   Genes: ((nrdA [EcHS_A2374] and nrdB [EcHS_A2375]) and trx [EcHS_A3997]) or ((nrdA [EcHS_A2374] and nrdB [EcHS_A2375]) and EcHS_A2739)

63. Cytidylate kinase (dCMP) (CYTK2), EC 2.7.4.13, 2.7.4.14, 2.7.4.25
   ATP + DCMP <=> ADP + DCDP  (cytosol)
   Genes: cmk [EcHS_A1016]

64. Nucleoside-diphosphate kinase (ATP:dCDP) (NDPK7), EC 2.7.4.6
   ATP + DCDP <=> ADP + DCTP  (cytosol)
   Genes: adk [EcHS_A0551] or ndk [EcHS_A2669]

65. DCTP deaminase (DCTPD), EC 3.5.4.13
   DCTP + H2O + H+ => DUTP + Ammonium  (cytosol)
   Genes: dcd [EcHS_A2205]

66. DUTP diphosphatase (DUTPDP), EC 3.6.1.-, 3.6.1.23, 3.6.1.9
   DUTP + H2O => DUMP + H+ + Diphosphate  (cytosol)
   Genes: dut [EcHS_A3849] or EcHS_A2396

67. 5'-nucleotidase (dUMP) (NTD1), EC 3.1.3.5, 3.1.3.89
   DUMP + H2O => Deoxyuridine + Phosphate  (cytosol)
   Genes: yfbR [EcHS_A2440] or surE [EcHS_A2882] or yjjG [EcHS_A4608]

68. Deoxyuridine kinase (ATP:Deoxyuridine) (DURIK1), EC 2.7.1.145, 2.7.1.21
   ATP + Deoxyuridine => ADP + DUMP + H+  (cytosol)
   Genes: tdk [EcHS_A1347]

69. Thymidylate synthase (TMDS), EC 2.1.1.45
   DUMP + 5,10-Methylenetetrahydrofolate => 7,8-Dihydrofolate + DTMP  (cytosol)
   Genes: thyA [EcHS_A2973]

70. DTMP kinase (DTMPK), EC 2.7.4.13, 2.7.4.12, 2.7.4.9
   ATP + DTMP <=> ADP + DTDP  (cytosol)
   Genes: tmk [EcHS_A1220]

71. Nucleoside-diphosphate kinase (ATP:dTDP) (NDPK4), EC 2.7.4.6
   ATP + DTDP <=> ADP + DTTP  (cytosol)
   Genes: adk [EcHS_A0551] or ndk [EcHS_A2669]

72. Nucleoside triphosphate pyrophosphorylase (dttp) (NTPP7), EC 3.6.1.19, 3.6.1.9
   DTTP + H2O => DTMP + H+ + Diphosphate  (cytosol)
   Genes: EcHS_A2925 or EcHS_A2396

73. 5'-nucleotidase (dTMP) (NTD5), EC 3.1.3.35, 3.1.3.89, 3.1.3.5
   DTMP + H2O => Phosphate + Thymidine  (cytosol)
   Genes: yfbR [EcHS_A2440] or surE [EcHS_A2882] or yjjG [EcHS_A4608]

74. Thymidine kinase (ATP:thymidine) (TMDK1), EC 2.7.1.145, 2.7.1.21
   ATP + Thymidine => ADP + DTMP + H+  (cytosol)
   Genes: tdk [EcHS_A1347]

75. Uridylate kinase (dUMP) (URIDK2r), EC 2.7.4.13, 2.7.4.4, 2.7.4.9
   ATP + DUMP <=> ADP + DUDP  (cytosol)
   Genes: pyrH [EcHS_A0173]

76. Nucleoside-diphosphate kinase (ATP:dUDP) (NDPK6), EC 2.7.4.6
   ATP + DUDP <=> ADP + DUTP  (cytosol)
   Genes: ndk [EcHS_A2669] or adk [EcHS_A0551]

77. Nucleoside triphosphate pyrophosphorylase (dctp) (NTPP3), EC 3.6.1.9, 3.6.1.12, 3.6.1.65
   DCTP + H2O => DCMP + H+ + Diphosphate  (cytosol)
   Genes: EcHS_A2925 or EcHS_A2396 or nudG [EcHS_A1843]

78. 5'-nucleotidase (dCMP) (NTD3), EC 3.1.3.5, 3.1.3.89
   DCMP + H2O => Deoxycytidine + Phosphate  (cytosol)
   Genes: surE [EcHS_A2882] or yfbR [EcHS_A2440]

79. Deoxycytidine deaminase (DCYTD), EC 3.5.4.5
   Deoxycytidine + H2O + H+ => Deoxyuridine + Ammonium  (cytosol)
   Genes: cdd [EcHS_A2277]

80. Ribonucleoside-diphosphate reductase (CDP) (glutaredoxin) (RNDR3b)
   CDP + Glutaredoxin (reduced) => DCDP + Glutaredoxin (oxidized) + H2O  (cytosol)
   Genes: (grxA [EcHS_A0952] and (nrdE [EcHS_A2811] and nrdF [EcHS_A2812])) or (grxC [EcHS_A3822] and (nrdE [EcHS_A2811] and nrdF [EcHS_A2812])) or (EcHS_A1732 and (nrdE [EcHS_A2811] and nrdF [EcHS_A2812])) or (grxB [EcHS_A1187] and (nrdE [EcHS_A2811] and nrdF [EcHS_A2812]))

81. Nucleoside triphosphate pyrophosphorylase (ctp) (NTPP4), EC 3.6.1.8, 3.6.1.9, 3.6.1.65
   CTP + H2O => CMP + H+ + Diphosphate  (cytosol)
   Genes: nudG [EcHS_A1843] or EcHS_A2925

82. Ribonucleoside-triphosphate reductase (CTP) (flavodoxin) (RNTR3c2)
   CTP + 2 Flavodoxin reduced + 2 H+ => DCTP + 2 Flavodoxin semi oxidized + H2O  (cytosol)
   Genes: (fldA [EcHS_A0731] and fpr [EcHS_A4155] and nrdD [EcHS_A4492] and nrdG [EcHS_A4490]) or (fldB [EcHS_A3054] and fpr [EcHS_A4155] and nrdD [EcHS_A4492] and nrdG [EcHS_A4490]) or (fldA [EcHS_A0731] and nrdD [EcHS_A4492]) or (fldB [EcHS_A3054] and nrdD [EcHS_A4492])

83. CMP nucleosidase (CMPN), EC 3.2.2.10
   CMP + H2O => Cytosine + Alpha-D-Ribose 5-phosphate  (cytosol)

84. Cytosine deaminase (CSND), EC 3.5.4.1
   Cytosine + H2O + H+ => Ammonium + Uracil  (cytosol)
   Genes: codA [EcHS_A0402]

85. Gp4G hydrolase (GP4GH)
   P1,P4-Bis(5'-guanosyl) tetraphosphate + H2O => 2 GDP + 2 H+  (cytosol)
   Genes: apaH [EcHS_A0055]

86. GTP amine hydrolysis (spontaneous) (GTPHs)
   GTP + H2O + H+ => Ammonium + XTP  (cytosol)
   Genes: none (spontaneous)

87. Nucleoside-triphosphatase (XTP) (NTP12), EC 3.6.1
   H2O + XTP => H+ + Phosphate + XDP  (cytosol)
   Genes: EcHS_A4630

88. Nucleoside triphosphate pyrophosphorylase (xtp) (NTPP11), EC 3.6.1.66, 3.6.1.-
   H2O + XTP => H+ + Diphosphate + Xanthosine 5'-phosphate  (cytosol)
   Genes: rdgB [EcHS_A3114]

89. Guanylate cyclase (GUACYC), EC 4.6.1.2, 4.6.1.1
   GTP => 3',5'-Cyclic GMP + Diphosphate  (cytosol)

90. 3',5'-cyclic-nucleotide phosphodiesterase (PDE4), EC 3.1.4.35, 3.1.4.17
   3',5'-Cyclic GMP + H2O => GMP + H+  (cytosol)
   Genes: dos [EcHS_A1574]

91. Nucleoside-diphosphate kinase (ATP:GDP) (NDPK1), EC 2.7.4.6
   ATP + GDP <=> ADP + GTP  (cytosol)
   Genes: adk [EcHS_A0551] or ndk [EcHS_A2669]

92. Nucleoside-diphosphate kinase (ATP:UDP) (NDPK2), EC 2.7.4.6
   ATP + UDP <=> ADP + UTP  (cytosol)
   Genes: adk [EcHS_A0551] or ndk [EcHS_A2669]

93. Nucleoside triphosphate pyrophosphorylase (utp) (NTPP8), EC 3.6.1.8, 3.6.1.9
   H2O + UTP => H+ + Diphosphate + UMP  (cytosol)
   Genes: EcHS_A2925

94. Ribonucleoside-triphosphate reductase (UTP) (flavodoxin) (RNTR4c2)
   2 Flavodoxin reduced + 2 H+ + UTP => DUTP + 2 Flavodoxin semi oxidized + H2O  (cytosol)
   Genes: (fldA [EcHS_A0731] and fpr [EcHS_A4155] and nrdD [EcHS_A4492] and nrdG [EcHS_A4490]) or (fldB [EcHS_A3054] and fpr [EcHS_A4155] and nrdD [EcHS_A4492] and nrdG [EcHS_A4490]) or (fldA [EcHS_A0731] and nrdD [EcHS_A4492]) or (fldB [EcHS_A3054] and nrdD [EcHS_A4492])

95. Nicotinate-nucleotide adenylyltransferase (NNATr), EC 2.7.7.18, 2.7.7.1
   ATP + H+ + Nicotinate D-ribonucleotide <=> Deamino-NAD+ + Diphosphate  (cytosol)
   Genes: nadD [EcHS_A0691]

96. 5'-nucleotidase (XMP) (NTD10pp), EC 3.1.3.5
   H2O + Xanthosine 5'-phosphate => Phosphate + Xanthosine  (periplasm)
   Genes: ushA [EcHS_A0557] or aphA

97. 5'-nucleotidase (IMP) (NTD11pp), EC 3.1.3.5, 3.1.3.99
   H2O + IMP => Inosine + Phosphate  (periplasm)
   Genes: ushA [EcHS_A0557] or aphA

98. 5'-nucleotidase (dIMP) (periplasm) (NTD12pp)
   DIMP C10H12N4O7P + H2O => Deoxyinosine + Phosphate  (periplasm)
   Genes: ushA [EcHS_A0557] or aphA

99. 5'-nucleotidase (dUMP) (NTD1pp), EC 3.1.3.5, 3.1.3.89
   DUMP + H2O => Deoxyuridine + Phosphate  (periplasm)
   Genes: ushA [EcHS_A0557] or aphA

100. 5'-nucleotidase (UMP) (NTD2pp), EC 3.1.3.5
   H2O + UMP => Phosphate + Uridine  (periplasm)
   Genes: ushA [EcHS_A0557] or aphA

101. 5'-nucleotidase (dCMP) (NTD3pp), EC 3.1.3.5, 3.1.3.89
   DCMP + H2O => Deoxycytidine + Phosphate  (periplasm)
   Genes: ushA [EcHS_A0557] or aphA

102. 5'-nucleotidase (CMP) (NTD4), EC 3.1.3.5, 3.1.3.91
   CMP + H2O => Cytidine + Phosphate  (cytosol)
   Genes: surE [EcHS_A2882]

103. Cytidine deaminase (CYTD), EC 3.5.4.5
   Cytidine + H2O + H+ => Ammonium + Uridine  (cytosol)
   Genes: cdd [EcHS_A2277]

104. Cytidine kinase (GTP) (CYTDK2), EC 2.7.1.48, 2.7.1.213
   Cytidine + GTP => CMP + GDP + H+  (cytosol)
   Genes: udk [EcHS_A2206]

105. 5'-nucleotidase (CMP) (NTD4pp), EC 3.1.3.5, 3.1.3.91
   CMP + H2O => Cytidine + Phosphate  (periplasm)
   Genes: ushA [EcHS_A0557] or aphA

106. 5'-nucleotidase (dTMP) (NTD5pp), EC 3.1.3.35, 3.1.3.89, 3.1.3.5
   DTMP + H2O => Phosphate + Thymidine  (periplasm)
   Genes: ushA [EcHS_A0557] or aphA

107. 5'-nucleotidase (dAMP) (NTD6pp), EC 3.1.3.5, 3.1.3.89
   DAMP + H2O => Deoxyadenosine + Phosphate  (periplasm)
   Genes: ushA [EcHS_A0557] or aphA

108. 5'-nucleotidase (AMP) (NTD7), EC 3.1.3.5
   AMP + H2O => Adenosine + Phosphate  (cytosol)
   Genes: surE [EcHS_A2882]

109. Adenosine deaminase (ADA), EC 3.5.4.4
   Adenosine + H2O + H+ => Inosine + Ammonium  (cytosol)
   Genes: add [EcHS_A1698]

110. Adenosine kinase (ADNK1), EC 2.7.1.74, 2.7.1.20
   Adenosine + ATP => ADP + AMP + H+  (cytosol)
   Genes: adk [EcHS_A0551]

111. 5'-nucleotidase (AMP) (NTD7pp), EC 3.1.3.5
   AMP + H2O => Adenosine + Phosphate  (periplasm)
   Genes: ushA [EcHS_A0557] or aphA

112. 5'-nucleotidase (dGMP) (NTD8pp), EC 3.1.3.5, 3.1.3.89
   DGMP + H2O => Deoxyguanosine + Phosphate  (periplasm)
   Genes: ushA [EcHS_A0557] or aphA

113. 5'-nucleotidase (GMP) (NTD9pp), EC 3.1.3.5
   GMP + H2O => Guanosine + Phosphate  (periplasm)
   Genes: ushA [EcHS_A0557] or aphA

114. Nucleoside-triphosphatase (GTP) (NTP3), EC 3.6.1.5, 3.6.5.5, 3.6.1.15, 3.6.5.3, 3.6.5.1, 3.6.5.2, 3.6.5.6, 3.6.5.4
   GTP + H2O => GDP + H+ + Phosphate  (cytosol)
   Genes: rsgA [EcHS_A4404]

115. Nucleoside-triphosphatase (GTP) (periplasm) (NTP3pp), EC 3.6.1.5, 3.6.5.5, 3.6.1.15, 3.6.5.3, 3.6.5.1, 3.6.5.2, 3.6.5.6, 3.6.5.4
   GTP + H2O => GDP + H+ + Phosphate  (periplasm)
   Genes: appA [EcHS_A1089]

116. Nucleoside triphosphate pyrophosphorylase (gtp) (NTPP2), EC 3.6.1.8, 3.6.1.-, 3.6.1.9
   GTP + H2O => GMP + H+ + Diphosphate  (cytosol)
   Genes: mutT [EcHS_A0105] or EcHS_A2925

117. Nucleoside triphosphate pyrophosphorylase (atp) (NTPP6), EC 3.6.1.8, 3.6.1.9
   ATP + H2O => AMP + H+ + Diphosphate  (cytosol)
   Genes: EcHS_A2925

118. Nucleoside triphosphate tripolyhydrolase (NTPTP2)
   GTP + H2O => Guanosine + Inorganic triphosphate  (cytosol)
   Genes: dgt [EcHS_A0164]

119. Ribonucleoside-diphosphate reductase (UDP) (glutaredoxin) (RNDR4b)
   Glutaredoxin (reduced) + UDP => DUDP + Glutaredoxin (oxidized) + H2O  (cytosol)
   Genes: (grxA [EcHS_A0952] and (nrdE [EcHS_A2811] and nrdF [EcHS_A2812])) or (grxB [EcHS_A1187] and (nrdE [EcHS_A2811] and nrdF [EcHS_A2812])) or (grxC [EcHS_A3822] and (nrdE [EcHS_A2811] and nrdF [EcHS_A2812])) or (EcHS_A1732 and (nrdE [EcHS_A2811] and nrdF [EcHS_A2812]))

120. Ribonucleoside-triphosphate reductase (ATP) (flavodoxin) (RNTR1c2)
   ATP + 2 Flavodoxin reduced + 2 H+ => DATP + 2 Flavodoxin semi oxidized + H2O  (cytosol)
   Genes: (fldA [EcHS_A0731] and fpr [EcHS_A4155] and nrdD [EcHS_A4492] and nrdG [EcHS_A4490]) or (fldB [EcHS_A3054] and fpr [EcHS_A4155] and nrdD [EcHS_A4492] and nrdG [EcHS_A4490]) or (fldA [EcHS_A0731] and nrdD [EcHS_A4492]) or (fldB [EcHS_A3054] and nrdD [EcHS_A4492])

121. DATP amine hydrolysis (spontaneous) (DATPHs)
   DATP + H2O + H+ => DITP(4-) + Ammonium  (cytosol)
   Genes: none (spontaneous)

122. Nucleoside-triphosphatase (dITP) (NTP11)
   DITP(4-) + H2O => DIDP; 2'-deoxyinosine-5'-diphosphate(3-) + H+ + Phosphate  (cytosol)
   Genes: EcHS_A4630

123. Nucleoside triphosphate pyrophosphorylase (ditp) (NTPP10), EC 3.6.1.66, 3.6.1.-
   DITP(4-) + H2O => DIMP C10H12N4O7P + H+ + Diphosphate  (cytosol)
   Genes: rdgB [EcHS_A3114]

124. 5'-nucleotidase (dIMP) (NTD12)
   DIMP C10H12N4O7P + H2O => Deoxyinosine + Phosphate  (cytosol)
   Genes: yfbR [EcHS_A2440] or surE [EcHS_A2882]

125. Nucleoside-diphosphate kinase (ATP:dADP) (NDPK8), EC 2.7.4.6
   ATP + DADP <=> ADP + DATP  (cytosol)
   Genes: adk [EcHS_A0551] or ndk [EcHS_A2669]

126. Nucleoside triphosphate pyrophosphorylase (datp) (NTPP5), EC 3.6.1.19, 3.6.1.9
   DATP + H2O => DAMP + H+ + Diphosphate  (cytosol)
   Genes: EcHS_A2925 or nudB [EcHS_A1958]

127. Deoxyadenylate kinase (DADK_copy1), EC 2.7.4.11, 2.7.4.13, 2.7.4.3
   ATP + DAMP <=> ADP + DADP  (cytosol)
   Genes: adk [EcHS_A0551]

128. 5'-nucleotidase (dAMP) (NTD6), EC 3.1.3.5, 3.1.3.89
   DAMP + H2O => Deoxyadenosine + Phosphate  (cytosol)
   Genes: yfbR [EcHS_A2440] or surE [EcHS_A2882]

129. Deoxyadenosine deaminase (DADA), EC 3.5.4.4
   Deoxyadenosine + H2O + H+ => Deoxyinosine + Ammonium  (cytosol)
   Genes: add [EcHS_A1698]

130. Ribonucleoside-triphosphate reductase (GTP) (flavodoxin) (RNTR2c2)
   2 Flavodoxin reduced + GTP + 2 H+ => DGTP + 2 Flavodoxin semi oxidized + H2O  (cytosol)
   Genes: (fldA [EcHS_A0731] and fpr [EcHS_A4155] and nrdD [EcHS_A4492] and nrdG [EcHS_A4490]) or (fldB [EcHS_A3054] and fpr [EcHS_A4155] and nrdD [EcHS_A4492] and nrdG [EcHS_A4490]) or (fldA [EcHS_A0731] and nrdD [EcHS_A4492]) or (fldB [EcHS_A3054] and nrdD [EcHS_A4492])

131. Nucleoside-diphosphate kinase (ATP:dGDP) (NDPK5), EC 2.7.4.6
   ATP + DGDP <=> ADP + DGTP  (cytosol)
   Genes: adk [EcHS_A0551] or ndk [EcHS_A2669]

132. Nucleoside triphosphate pyrophosphorylase (dgtp) (NTPP1), EC 3.6.1.-, 3.6.1.19, 3.6.1.9
   DGTP + H2O => DGMP + H+ + Diphosphate  (cytosol)
   Genes: mutT [EcHS_A0105] or EcHS_A2925

133. Deoxyguanylate kinase (dGMP:ATP) (DGK1), EC 2.7.4.13, 2.7.4.12, 2.7.4.8
   ATP + DGMP <=> ADP + DGDP  (cytosol)
   Genes: gmk [EcHS_A3859]

134. 5'-nucleotidase (dGMP) (NTD8), EC 3.1.3.5, 3.1.3.89
   DGMP + H2O => Deoxyguanosine + Phosphate  (cytosol)
   Genes: yfbR [EcHS_A2440] or surE [EcHS_A2882]

135. Nucleoside triphosphate tripolyhydrolase (NTPTP1), EC 3.1.5.1
   DGTP + H2O => Deoxyguanosine + Inorganic triphosphate  (cytosol)
   Genes: dgt [EcHS_A0164]

136. Ribonucleoside-diphosphate reductase (ADP) (RNDR1), EC 1.17.4.1
   ADP + Reduced thioredoxin => DADP + H2O + Oxidized thioredoxin  (cytosol)
   Genes: ((nrdA [EcHS_A2374] and nrdB [EcHS_A2375]) and EcHS_A2739) or ((nrdA [EcHS_A2374] and nrdB [EcHS_A2375]) and trx [EcHS_A3997])

137. Ribonucleoside-diphosphate reductase (ADP) (glutaredoxin) (RNDR1b)
   ADP + Glutaredoxin (reduced) => DADP + Glutaredoxin (oxidized) + H2O  (cytosol)
   Genes: (grxB [EcHS_A1187] and (nrdE [EcHS_A2811] and nrdF [EcHS_A2812])) or (grxC [EcHS_A3822] and (nrdE [EcHS_A2811] and nrdF [EcHS_A2812])) or (EcHS_A1732 and (nrdE [EcHS_A2811] and nrdF [EcHS_A2812])) or (grxA [EcHS_A0952] and (nrdE [EcHS_A2811] and nrdF [EcHS_A2812]))

138. Ribonucleoside-diphosphate reductase (GDP) (RNDR2), EC 1.17.4.1
   GDP + Reduced thioredoxin => DGDP + H2O + Oxidized thioredoxin  (cytosol)
   Genes: ((nrdA [EcHS_A2374] and nrdB [EcHS_A2375]) and trx [EcHS_A3997]) or ((nrdA [EcHS_A2374] and nrdB [EcHS_A2375]) and EcHS_A2739)

139. Ribonucleoside-diphosphate reductase (GDP) (glutaredoxin) (RNDR2b)
   GDP + Glutaredoxin (reduced) => DGDP + Glutaredoxin (oxidized) + H2O  (cytosol)
   Genes: (grxA [EcHS_A0952] and (nrdE [EcHS_A2811] and nrdF [EcHS_A2812])) or (grxC [EcHS_A3822] and (nrdE [EcHS_A2811] and nrdF [EcHS_A2812])) or (grxB [EcHS_A1187] and (nrdE [EcHS_A2811] and nrdF [EcHS_A2812])) or (EcHS_A1732 and (nrdE [EcHS_A2811] and nrdF [EcHS_A2812]))

140. Ribonucleoside-diphosphate reductase (UDP) (RNDR4), EC 1.17.4.1
   Reduced thioredoxin + UDP => DUDP + H2O + Oxidized thioredoxin  (cytosol)
   Genes: ((nrdA [EcHS_A2374] and nrdB [EcHS_A2375]) and trx [EcHS_A3997]) or ((nrdA [EcHS_A2374] and nrdB [EcHS_A2375]) and EcHS_A2739)

Genes: cpdB, EcHS_A1124, add, ade, adk, cyaA, nudE, EcHS_A3212, apt, amn, apaH, lysS2, cdd, codA, udk, cmk, dcd, gmk, tmk, EcHS_A2281, EcHS_A2280, tdk, deoA, deoD, dut, EcHS_A2396, gsk, guaD, gpt, hpt, xdhA, xdhB, xdhC, rihC, ndk, EcHS_A1123, EcHS_A1629, nadD, yfbR, surE, yjjG, ushA, aphA, rsgA, EcHS_A4630, appA, mutT, EcHS_A2925, rdgB, nudG, nudB, dgt, dos, EcHS_A1125, grxA, nrdE, nrdF, grxB, grxC, EcHS_A1732, udp, fldA, fpr, nrdD, nrdG, fldB, EcHS_A1127, EcHS_A1122, nrdA, nrdB, EcHS_A2739, trx, thyA, pyrH, upp, EcHS_A1126, xapA